afimoxifene
Xenopus laevis, Comparative Toxicogenomics Database, MeSH C016601

Interactions in context:
- afimoxifene inhibits the reaction [[6-fluorotestosterone co-treated with Norgestrel] binds to and results in increased activity of AR.L protein] (PMID 33049310)
- afimoxifene binds to and results in decreased activity of ESR2.L protein (PMID 33049310)
